Organism: Homo sapiens
Category: Metabolite Pathway / Physiological

## Reactions
1. Transport: Potassium [Cytoplasm] => Potassium [Extracellular Space]; transporter: ATP-binding cassette sub-family C member 8 (ABCC8)
2. Transport: D-Glucose [Extracellular Space] => D-Glucose [Cytoplasm]; transporter: Solute carrier family 2, facilitated glucose transporter member 2 (SLC2A2)
3. Transport: Calcium [Extracellular Space] => Calcium [Cytoplasm]; transporter: L type Calcium channel (CACNA2D2, CACNB1, CACNA1A)
4. Transport: Somatostatin (SST) [Cytoplasm] => Somatostatin (SST) [Extracellular Space]

## Regulation
Inhibition (-): ATP Inhibition of ABCC8; Adenosine triphosphate [Cytoplasm]; ATP-binding cassette sub-family C member 8 (ABCC8) [Cytoplasm]
Calcium activates (+) Somatostatin (SST)

## Linked pathways
Glycolysis (SMP0000040) via Adenosine triphosphate, D-Glucose; ATP Inhibition of ABCC8; Depolarization

## Proteins
ATP-binding cassette sub-family C member 8 (ABCC8, Q09428); Voltage-dependent calcium channel subunit alpha-2/delta-2 (CACNA2D2, Q9NY47); Voltage-dependent P/Q-type calcium channel subunit alpha-1A (CACNA1A, O00555); Solute carrier family 2, facilitated glucose transporter member 2 (SLC2A2, P11168); Voltage-dependent L-type calcium channel subunit beta-1 (CACNB1, Q02641); Somatostatin (SST, P61278)

## Metabolites
Adenosine triphosphate; Calcium; D-Glucose; Potassium

## Summary
Pancreatic delta cells produce somatostatin which functions to inhibit glucagon, insulin, and itself. Somatostatin is stored in granules in the delta cell and is released in response to an increase in blood sugar, calcium, and blood amino acids during absorption of a meal. In the process of somatostatin secretion, glucose must first undergo glycolysis in the mitochondrion to increase ATP in the cell. The inside of the alpha cell then becomes electrically positive due to the closure of potassium channels that were inhibited by ATP. From this closure, the potassium is no longer being shuttled out of the cell, thus depolarizing the cell due to the extra intracellular potassium. The resulting action potential from the increased membrane potential causes the voltage gate calcium channels to open, creating an influx of calcium into the cell. This triggers the exocytosis of somatostatin granules from the delta cell.

## References
PMID 26216135, PMID 22969729, PMID 3399500, PMID 14702039, PMID 16641997, PMID 21671119, PMID 16554811, PMID 7716548, PMID 11176968, PMID 10049321

Pathway: Pancreas Function - Delta Cell (SMP0121128, PW122406)